Organisms with evidence: Dimorphotheca sinuata
Source: PlantCyc 17.0

Reaction steps:
1. oleoyl-CoA + a glycerolipid <=> a [glycerolipid]-oleate + coenzyme A (EC 2.3.1.23)
   enzyme: lysophospholipid oleoyltransferase [Arabidopsis thaliana], encoded by LPLAT1 (AT1G12640); evidence: PMID 18154737, 22233193, 24189065. Note: Acyl-CoA:lysophospholipid acyltransferase (LPLAT) enzymes have central roles in acyl editing of phospholipids. These enzymes catalyze acyl exchange between acyl-CoA and position sn-2 of several phospholipids. The LPLAT1 gene of Arabidopsis thaliana encodes an enzyme that interacts with several phopholipids, including sn-phosphatidylcholin (PC), phosphatidylethanolamine (PE), and phosphatidylserine (PS). It can also interact with phosphatidylglycerol (PG) in vitro. In the forward reaction the enzyme incorporates acyl-CoAs into lysophospholipids, where they are often subject to further desaturation. In the reverse direction the enzyme releases the polyunsaturated acyl-CoAs, enabling their incorporation into diacylglycerol and triacylglycerol via the Kennedy pathway. The forward reaction involves the breaking of a thioester bond and forming an oxygen ester, and is strongly exothermic. Thus equilibrium of the LPCAT reaction favors the forward direction, and the reverse reaction requires that the pool sizes of acyl-CoAs is very small. The LPLAT1 gene of Arabidopsis thaliana was cloned and expressed in yeast and characterized biochemically in microsomal preparations of the cells. In the forward direction the enzyme showed a preference for C18-unsaturated acyl-CoAs, and was able to acylate both sn positions of PC, with a preference for the sn-2 position. When acting in the reverse direction, the enzyme had similar activity with sn-2-bound oleoyl, linoleoyl, and linolenoyl groups. It catalyzed the removal of a ricinoleoyl group 4–6-fold faster.
2. a [glycerolipid]-oleate + dioxygen + a ferrocytochrome b5 + H+ => a [glycerolipid]-(9Z,12E)-octadecadienoate + H2O + a ferricytochrome b5 (EC 1.14.19.34)
   enzyme: trans-Δ12-oleic acid desaturase [Dimorphotheca sinuata], encoded by FAD2-1
3. a [glycerolipid]-(9Z,12E)-octadecadienoate + dioxygen + a reduced two electron carrier => a [glycerolipid]-dimorphecolate + H2O + an oxidized electron carrier (EC 1.14.99)
   enzyme: delta9 fatty acid conjugase-like [Dimorphotheca sinuata], encoded by FAD2-2

Genes (3): LPLAT1, FAD2-1, FAD2-2

Pathway name: dimorphecolate biosynthesis

Identifier: PWY-5368
Pathway class: Conjugated Fatty Acid Biosynthesis
Expected taxonomic range: Magnoliopsida
References: PMID 14718523

Summary:
Dimorphecolate (9-OH-18:2Δ10trans,12trans) is the major seed fatty acid of Dimorphotheca species. It is a conjugated fatty acid and has three unusual structural features: 1) a C-9 hydroxyl group, 2) conjugated Δ10,Δ12 double bonds, and 3) a trans-Δ12 double bond. This special fatty acid has potential values in industrial applications such as in the manufacture of paints, inks, lubricants, plastics, and nylon. Dimorphecolate is derived from oleic acid by the concerted activity of two divergent Δ12-oleic acid desaturases, FAD2-1 and FAD2-2. cDNAs of both enzymes have been cloned. Ectopic expression in yeast and soybean somatic embryo cells demonstrated that FAD2-1 encodes a trans-Δ12-oleic acid desaturase which is able to convert oleic acid (18:1Δ9cis) to trans-Δ12 linoleic acid (18:2Δ9cis,12trans). The ectopic expression experiments also demonstrated that FAD2-2 encodes a delta9 fatty acid conjugase-like enzyme which is able to convert the Δ9 double bond of linoleic acid into a C-9 hydroxyl group and a trans-Δ10 double bond.
